Schematic diagram for the functions and mechanism of linc00887 in regulation of cervical cancer
Linc00887 suppresses tumorigenesis of cervical cancer through regulating the miR-454-3p/FRMD6-Hippo axis. Pei Li, et al. Cancer Cell Int. 2021;21:33. PMC7792119, Fig. 9

A schematic diagram for the functions and mechanism of linc00887 in regulation of cervical cancer. Linc00887 is downregulated in human cervical cancer cells in vitro, which sponges miR-454-3p and positively regulates expression of FRMD6 gene. FRMD6 is an identified regulator to phosphorylate MST1/2 and activate its downstream key kinases in Hippo signaling pathway LATS1/2 or TAZ, thus inhibiting cell proliferation and invasion

Automatic matches of the figure's words to Homo sapiens gene names (unchecked): LINC00887, FRMD6, LATS1, LATS2, MST1
